MNXR168340: reaction in the MetaNetX namespace

Reaction: D-galactose (MNXM1108176) + an N-acyl-sphingoid base (MNXM1364139) = a D-galactosylceramide (MNXM1364158) + H2O (WATER)
Mass and charge balanced.
Compounds:
- D-galactose (MNXM1108176; chebi:4139), C6H12O6, charge 0, SMILES OC[C@H]1OC(O)[C@H](O)[C@@H](O)[C@H]1O
- an N-acyl-sphingoid base (MNXM1364139; chebi:83273), C4H7NO3*2, charge 0, SMILES [*]C(=O)N[C@@H](CO)[C@@H]([*])O
- a D-galactosylceramide (MNXM1364158; chebi:36498), C10H17NO8*2, charge 0, SMILES [*]C(=O)N[C@@H](COC1O[C@H](CO)[C@H](O)[C@H](O)[C@H]1O)[C@@H]([*])O
- H2O (WATER; mnx:WATER), H2O, charge 0, SMILES [H]O[H]

The same reaction in each source database:
- Rhea 43412: a D-galactosylceramide + H2O = an N-acyl-sphingoid base + D-galactose
